dlst (ZFIN:ZDB-GENE-030326-1)
Organism: Danio rerio
Type: Gene Ontology causal activity model

Annotated activities:
- dlst acts causally upstream of or within mitochondrion organization [PMID 25697682]
- dlst acts causally upstream of or within ATP biosynthetic process [PMID 25697682]
- dlst acts causally upstream of or within heart contraction [PMID 25697682]
- dlst acts causally upstream of or within hemopoiesis [PMID 26876595]